A compound

## Properties
Formula: C13H12Cl2N2
Exact mass: 266.0378
Mol weight: 267.15

Name of this compound: 4,4'-Methylene-bis-(2-chloroaniline)
KEGG compound C10999
Also called: Methylenebis(chloroaniline); MOCA

## Cross-references
CAS: 101-14-4
PubChem: 13182
NIKKAJI: J3.595E
